A KEGG ortholog group

[Reactions catalysed]
Naphthyl-2-oxomethyl-succinyl-CoA + CoA <=> 2-Naphthoyl-CoA + Succinyl-CoA (R06908)

[Pathways]
Naphthalene degradation (map00626)
Microbial metabolism in diverse environments (map01120)
Degradation of aromatic compounds (map01220)

This ortholog is naphthyl-2-oxomethyl-succinyl-CoA thiolase subunit.
KEGG ortholog K15574
Symbol: bnsA
EC: 2.3.1.-

[Cross-references]
GO: 0034848

[References]
Selesi D et al. Combined genomic and proteomic approaches identify gene clusters involved in anaerobic 2-methylnaphthalene degradation in the sulfate-reducing enrichment culture N47. J Bacteriol 192:295-306 (2010) doi:10.1128/JB.00874-09
